A compound

## Properties
  Formula: C14H15N5O6S
  Exact mass: 381.0743
  Mol weight: 381.37

## Classification
  Pesticides > Pesticides > Herbicides > Sulfonylurea herbicides

The compound described above: Tribenuron
KEGG compound C18900

## Cross-references
  CAS: 106040-48-6
  PubChem: 124489572
  ChEBI: 83571
